CG18301, CG18301 gene product from transcript CG18301-RA (Drosophila melanogaster)

Lipid-related gene in the LIPID MAPS Proteome Database (LMP009015). Gene ID 34451. UniProt Q9VKT8.

Synonyms: Dmel\CG18301
Map Location: 31F5-31F5
Similarity: Belongs to the AB hydrolase superfamily. Lipase family.
GO function: hydrolase activity, acting on ester bonds (IEA)
GO process: lipid catabolic process (IEA)
Domains: Alpha/Beta hydrolase fold; Alpha/beta hydrolase fold-1; Lipase, eukaryotic; Partial AB-hydrolase lipase domain